IGHG2: innate immunity interactions
Curated in InnateDB. Organism: Homo sapiens.

Complex of 103 interactors (physical association). anti bait coimmunoprecipitation, peripheral blood, PMID 22278372
ZSCAN20 interacts with IGHG2 (physical association). anti tag coimmunoprecipitation, epithelial cell, embryonic kidney cell line, PMID 26186194